microRNA: hsa-miR-106a-5p
Species: Rattus norvegicus
Database: miRTarBase
Content: experimentally tested microRNA to target interactions; genes are those of the organism named

Repressed targets with strong evidence (1):
- Tcf4 (transcription factor 4): Luciferase reporter assay, Western blotting, qRT-PCR, Flow cytometry; PMID 34278441
